Targeting lipid metabolism for the treatment of Anaplastic Thyroid Carcinoma
Targeting lipid metabolism for the treatment of Anaplastic Thyroid Carcinoma. Christina A. von Roemeling, et al. Expert Opin Ther Targets. ;20(2):159-166. PMC4942188, F1

A brief summary of lipid metabolism signaling including fatty acid synthesis and components of the mevalonate pathway thought to be important in the pathogenesis of cancer. Activation of Receptor Tyrosine Kinases (RTKs) such as EGFR or HER2/neu through ligand binding, receptor overexpression, or activating mutations are thought to promote a variety of intracellular signaling pathways such as PI3K/AKT. AKT activation in turn stimulates mTOR, resulting in SREBP processing and activation through blockade of LIPIN1. SREBP is a potent transcription factor that recognizes and binds to sterol regulatory elements (SRE) within the genome, inducing transcription of these target genes that include numerous factors involved in lipid metabolism and fatty acid uptake. Tumor cells also may increase lipid bioavailability through increased Free Fatty Acid (FFA) uptake via upregulation of fatty acid transport receptors and chaperones such as CD36, Solute Carrier Family 27/Fatty Acid Transporter (SLC27A/FATP), and Fatty Acid Binding Proteins (FABP). In addition, metabolic reprograming that facilitates glycolysis, a common phenomenon in tumorigenesis known as the Warburg effect, can activate de novo lipogenesis. Acetyl-CoA derived from citrate can be further processed into a variety of lipid species via the activity of various enzymes. Cholesterol and free fatty acids are important for a variety of cellular functions including membrane synthesis, inflammation, fatty acid β-oxidation, energy storage, cholesterol synthesis, protection from cellular stress, post-translational modification of proteins through prenylation, and cellular communication. Lipid metabolism enzymes that are current therapeutic targets of interest for the treatment of cancer are bold-faced. Enzymes are italicized. Abbreviations: ACL- ATP Citrate Lyase ; ACC- Acetyl-CoA Carboxylase Alpha; EGF- Epidermal Growth Factor; FGF- Fibroblast Growth Factor; FASN- Fatty Acid Synthase; FFA- Free Fatty Acid; GLUT- Glucose Transporter; HMGCR- Hydroxymethylglutaryl-CoA Reductase; IGF- Insulin-like Growth Factor; LDLR- Low Density Lipoprotein Receptor; PDH-Pyruvate Dehydrogenase; RTK- Receptor Tyrosine Kinase; SCD- Stearoyl-CoA Desaturase; TGF- Transforming Growth Factor. A small ‘p’ indicates a phosphorylation event.

Candidate Homo sapiens genes, from OCR of the figure and alias matching: EGF, TSC1, TSC2, PDK1, MTOR, FASN, SCD, HMGCR, LDLR, RHEB, CD36
